hsa-miR-92a-3p
Homo sapiens, DIANA-TarBase

Experimentally supported targets (323):
CLIC4, DSTN, HMGA2, ATP2B4, SZRD1, FRY, GAPVD1, LRPAP1, RRBP1, PKDCC, ZC3H11A, MAP4, IL10RB, UTP15, ZNF703, SLFN5, RC3H2, ZNF770, SRC, CNEP1R1, SAP30BP, SEC23A, ESD, SIK2, TUBB2B,
H4C3, RPS8, G3BP2, RORA, CLTA, IFI16, MCM3, LRRC27, P3H3, SERTAD3, HECTD1, PDPR, NEXMIF, CD69, SRPRA, FAM135A, TSPYL1, CCT6A, OTUD6A, WAC, HIPK3, RREB1, GCHFR, RTN4, AXIN1,
CCDC186, ZNF211, HNF1B, KDSR, GOLGA8A, TCF7L1, WIPF2, PHF13, EZH1, H3-3B, HSP90B1, ADM, MCOLN2, ITGAV, SYNE2, BCL11A, ERGIC2, NTN4, RAB8B, ELOF1, CREBBP, SAMD9L, RECQL, C21orf91, DNAJB9,
UPF2, EIF5B, REV3L, MTR, SOX4, ZNF503, COL1A2, DCP2, PLEKHB2, NECAP1, RNF180, ARHGEF10, MYO1C, ARL5B, KCTD5, SLC39A8, SMAD2, MTMR6, ACAT2, COX8A, BTBD7, SNX13, NUCLEOLIN, USP9X, SBNO1,
NDUFS5, RP2, BTG2, PSMG3, ZNF148, DTX2, THUMPD1, MDM2, UBIAD1, RFFL, SH3PXD2A, IARS2, OSBPL2, HSPA8, ITPR3, CDC27, ZFP91, GABPA, VEZT, DSTYK, SERP1, PEX5, RSBN1, RBPJ, FOXJ3,
ABCE1, TTC9, SMAP2, RAD21, KLF6, GOLIM4, PTBP3, ENSG00000183558, DCAF6, LDLR, MBNL1, CNIH1, USP45, MAP3K20, FBN1, LMNB2, IBTK, LIN54, YPEL5, PCMTD1, UBE2W, ANO10, CPEB4, U2AF2, DNAJB12,
SETD1B, MARCHF9, CTTNBP2NL, TRAM2, U2SURP, IKZF2, ATOSA, ABI3BP, ZNF24, DDX3X, COL5A1, UGDH, ZNF470, KHNYN, MYLIP, PRDM15, CTNNB1, ENO1, VCL, PIK3CB, WDR26, TMCC1, HLA-DRA, ARFGEF2, DNMT1,
AURKA, RSPRY1, KMT2C, KIFBP, MTHFD2, KIF5B, CDK9, DKK3, RASA1, PTGER4, GFPT2, PAPOLA, PRPF8, MACF1, MAPK9, AAGAB, RNF38, FXR1, ITGA5, PRC1, CHCHD5, DDX17, MAN2A1, KIAA0232, FANCI,
TUSC2, SCD, MCMBP, ZNF687, APPL1, SLC1A5, HIPK1, ZNF121, SREK1IP1, CBX4, H2AC6, PRKCE, CBX2, OSBPL8, NCK2, KCTD7, DENND4B, POGZ, AARS1, USP33, CEP135, ORC6, CEP85, TANC2, FNDC3B,
HYCC2, TNFRSF11B, DBT, ACTB, BTK, STC2, NFIC, MCL1, PALLD, GOLGA3, ATM, TNPO1, TIMCC, SYNPR, TBL1XR1, ASH1L, MTMR9, MYH2, SATB2, MIER1, JMY, PPP4R4, MAPRE1, HOXA9, KLF4,
NFAT5, RBM10, FBN2, SERINC1, EFR3A, ITPRID2, LUM, NAA30, SMC1A, TNFRSF13B, QKI, GADD45A, DHX8, GIGYF2, CREB3L2, SEL1L, GTF3C2, FBXW7, TBC1D10B, GATM, HLA-E, SGK3, SCD5, SLC35B3, ALDH9A1,
EIF4G2, RBBP6, ELOVL4, CLDN11, BCL2L11, KRAS, TRAF3, MMD, CHD9, KLHL3, RIC1, VAT1, CES2, JMJD1C, CPLANE1, CPEB3, FAU, KRIT1, TMX4, TGFA, EARS2, SLC20A1, ZNF91, PA2G4, DCAF12,
VLDLR, PAPSS2, ZNF551, DUSP5, GNPDA1, ZNF420, RAB3B, INSIG1, CPEB2, ARF1, MRPS21, DUSP6, CD59, GOLGA1, AGO4, PTGES2, PSMB6, EFCAB14, NRXN3, STK25, EDEM3, FAM20C, ARMC8
